A drug

[Properties]
* Formula: C172H274N24O55. 4Na
* Exact mass: 3647.8972
* Mol weight: 3650.10

[Efficacy]
* Autoimmune disease treatment, Complement C5 inhibitor

[Diseases]
* Generalized myasthenia gravis (antiacetylcholine receptor antibody positive)

[Targets]
* C5

[Pathways of the targets]
* Neuroactive ligand-receptor interaction (hsa04080)
* Complement and coagulation cascades (hsa04610)
* Neutrophil extracellular trap formation (hsa04613)

[Metabolism]
* Enzyme: CYP4F2

[Class]
* Metabolizing enzyme substrate
* DG02980  CYP4F2 substrate

Name of this drug: Zilucoplan sodium (JAN)
KEGG drug D12356
Also called: Zilbrysq (TN)

[Classification]
* Anatomical Therapeutic Chemical (ATC) classification > L ANTINEOPLASTIC AND IMMUNOMODULATING AGENTS > L04 IMMUNOSUPPRESSANTS > L04A IMMUNOSUPPRESSANTS > L04AJ Complement inhibitors > L04AJ06 Zilucoplan
* USP drug classification > Immunological Agents > Immunological Agents, Other > Complement Inhibitors > Zilucoplan
* Therapeutic category of drugs in Japan > 3  Agents affecting metabolism > 39  Other agents affecting metabolism > 399  Miscellaneous > 3999  Others
* Drug groups > Metabolizing enzyme substrate > DG02980  CYP4F2 substrate > DG03224  Zilucoplan
* Target-based classification of drugs > Peptidases and inhibitors > Peptidase inhibitors > alpha2M family > C5
* New drug approvals in the USA [br08319.html] > New molecular entities and new therapeutic biological products
* New drug approvals in Europe [br08329.html] > European public assessment reports (EPAR) authorised medicine
* New drug approvals in Japan [br08318.html] > Drugs with new active ingredients
* New drug approvals in the USA, Europe and Japan [br08328.html] > Approval dates by FDA, EMA and PMDA
* Drug metabolizing enzymes and transporters [br08309.html] > Drug metabolizing enzymes
* Pharmacogenomic biomarkers [br08341.html] > Somatic variations in targeted cancer therapies

[Comment]
* Therapeutic category: 3999
* ATC code: L04AJ06
* Chemical structure group: DG03224
* Product (DG03224): D12356<JP/US>

[Cross-references]
* PubChem: 497620769
